seleno-amino acid detoxification and volatilization II (MetaCyc pathway; reactions matched in BKMS-react)

1. S-adenosyl-L-methionine + selenomethionine = S-adenosyl-L-homocysteine + selenium-methyl-L-seleniummethionine
   enzyme: methionine S-methyltransferase (EC 2.1.1.12) [Arabidopsis thaliana MMT1]
   note: natural substrates
   ids: KEGG R04772; MetaCyc RXN-11062; BRENDA BS319609
2. Se-methyl-Se-L-methionine + H+ = dimethylselenopropanoate-amine + CO2
   enzyme:  (EC 4.1.1)
   note: natural substrates
   ids: MetaCyc RXN-12731
3. dimethylselenopropanoate-amine + dioxygen + H2O = 3-dimethylselenopropanal + ammonium + hydrogen peroxide
   enzyme:  (EC 1.4.3)
   note: This is a hypothetical reaction, the exact details of which have not been verified biochemically.; natural substrates
   ids: MetaCyc RXN-12732
4. 3-dimethylselenopropanal + oxidized electron carrier + H2O = dimethylselenoniopropanoate + reduced two electron carrier + H+
   enzyme:  (EC 1.2)
   note: This is a hypothetical reaction, the exact details of which have not been verified biochemically. It may be similar to |FRAME: RXN-9758 1.2.1.3| and utilize NAD+.; natural substrates, generic
   ids: MetaCyc RXN-12733
5. dimethylselenoniopropanoate = dimethyl selenide + acrylate + H+
   enzyme:  (EC 4.4.1)
   note: This is a hypothetical reaction, the exact details of which have not been verified biochemically. However, there is evidence that it can be carried out by two marine bacteria and a plant species and it is likely analogous to |FRAME: EC-4.4.1.3| |CITS: [ANSEDE97][10759525]|.; natural substrates
   ids: MetaCyc RXN-12762
Gene names in square brackets are Swiss-Prot proteins with that EC number.